MNXR180014: CTP: 2-C-Methyl-D-erythritol 4-phosphate cytidylyltransferase

Reaction: CTP + ADP + 2-C-methyl-D-erythritol 4-phosphate = diphosphate + 4-CDP-2-C-methyl-D-erythritol
Not balanced or not checked.
Compounds:
- CTP (MNXM1103718; chebi:37563), C9H12N3O14P3, charge -4, SMILES NC1=NC(=O)N([C@@H]2O[C@H](COP(=O)([O-])OP(=O)([O-])OP(=O)([O-])[O-])[C@@H](O)[C@H]2O)C=C1
- ADP (MNXM40333; chebi:456216), C10H12N5O10P2, charge -3, SMILES NC1=NC=NC2=C1N=CN2[C@@H]1O[C@H](COP(=O)([O-])OP(=O)([O-])[O-])[C@@H](O)[C@H]1O
- 2-C-methyl-D-erythritol 4-phosphate (MNXM730435; chebi:58262), C5H11O7P, charge -2, SMILES C[C@](O)(CO)[C@H](O)COP(=O)([O-])[O-]
- diphosphate (MNXM11; chebi:33019), HO7P2, charge -3, SMILES [H]OP(=O)([O-])OP(=O)([O-])[O-]
- 4-CDP-2-C-methyl-D-erythritol (MNXM730948; chebi:57823), C14H23N3O14P2, charge -2, SMILES C[C@](O)(CO)[C@H](O)COP(=O)([O-])OP(=O)([O-])OC[C@H]1O[C@@H](N2C=CC(N)=NC2=O)[C@H](O)[C@@H]1O
EC numbers: 2.7.7.60 (2-C-methyl-D-erythritol 4-phosphate cytidylyltransferase)

The same reaction in each source database:
- ModelSEED rxn31708 (CTP: 2-C-Methyl-D-erythritol 4-phosphate cytidylyltransferase; R05633_c): ADP + CTP + 2-C-methyl-D-erythritol4-phosphate = PPi + 4--cytidine5-diphospho-2-C-methyl-D-erythritol
